NFKBID (nuclear factor of kappa light polypeptide gene enhancer in B-cells inhibitor, delta)
Signalling relations curated in SPIKE. Organism: Homo sapiens.

- Member of: IkB (family)
- Upstream: MYC inhibits (-) NFKBID by transcription regulation. MYC putative target genes [Zeller 2006, PMID 17093053]